Regulon: HexR regulon
Organism: Azotobacter vinelandii AvOP
Source: RegPrecise 3
Regulator type: Transcription factor
Regulation mode: repressor (activator)
Size: 12 genes in 5 operons
Method: comparative genomics reconstruction; positions are relative to the first gene's start codon
Biological process: Central carbohydrate metabolism
Effector: 2-keto-3-deoxy-6-phosphogluconate
Regulator family: RpiR
Regulator locus tag: Avin_27270, Avin_15700
Regulog: HexR - Pseudomonadaceae

Regulated operons:
Operon zwf-eda-pykA-Avin_27230-eno-gapN
  Site: ATGTaGT-(6)-ACgcaAT at -84 (score 5.5)
  zwf (Avin_27260): Glucose-6-phosphate 1-dehydrogenase (EC 1.1.1.49)
  eda (Avin_27250): 4-Hydroxy-2-oxoglutarate aldolase (EC 4.1.3.16) / 2-dehydro-3-deoxyphosphogluconate aldolase (EC 4.1.2.14)
  pykA (Avin_27240): Pyruvate kinase
  Avin_27230: hypothetical protein
  eno (Avin_27220): Enolase
  gapN (Avin_27210): NADP-dependent glyceraldehyde-3-phosphate dehydrogenase (EC 1.2.1.9)
Operon pgl-eda
  Site: TCGTAGT-(6)-ACAACAT at -127 (score 7)
  pgl (Avin_15710): 6-phosphogluconolactonase (EC 3.1.1.31), eukaryotic type
  eda (Avin_15720): 4-Hydroxy-2-oxoglutarate aldolase (EC 4.1.3.16) / 2-dehydro-3-deoxyphosphogluconate aldolase (EC 4.1.2.14)
Operon zwf-pgl
  Site: TTGTTTT-(4)-ACAACAT at -84 (score 6.9)
  zwf (Avin_17630): Glucose-6-phosphate 1-dehydrogenase (EC 1.1.1.49)
  pgl (Avin_17640): 6-phosphogluconolactonase (EC 3.1.1.31), eukaryotic type
Operon hexR
  Site: ATtgcGT-(6)-ACtACAT at -111 (score 5.5)
  hexR (Avin_27270): Central carbohydrate metabolism transcription regulator HexR, RpiR family
Operon hexR
  Site: ATGTTGT-(6)-ACtACga at -66 (score 7)
  hexR (Avin_15700): Central carbohydrate metabolism transcription regulator HexR, RpiR family
